A lipid-related gene of Rattus norvegicus (LIPID MAPS Proteome Database).

Summary: This gene product belongs to the glutathione peroxidase family, which functions in the detoxification of hydrogen peroxide. It contains a selenocysteine (Sec) residue at its active site. The selenocysteine is encoded by the UGA codon, which normally signals translation termination. The 3' UTR of Sec-containing genes have a common stem-loop structure, the sec insertion sequence (SECIS), which is necessary for the recognition of UGA as a Sec codon rather than as a stop signal. Knockout studies in mice indicate that mRNA expression and activity of this enzyme are induced by luminal microflora, suggesting a role for this peroxidase in preventing inflammation in the GI tract. [provided by RefSeq, Jul 2008]
Catalytic Activity: 2 glutathione + H(2)O(2) = glutathione disulfide + 2 H(2)O. {ECO:0000269 PubMed:9685647}.
Similarity: Belongs to the glutathione peroxidase family. {ECO:0000305}.
Subcellular Location: Cytoplasm {ECO:0000250}.
Subunit: Homotetramer. {ECO:0000250 UniProtKB:P18283}.
Tissue Specificity: Mucosal epithelium of the gastrointestinal tract. {ECO:0000269 PubMed:9685647}.
KEGG pathways: Arachidonic acid metabolism; Glutathione metabolism; Thyroid hormone synthesis
GO function: glutathione peroxidase activity (IDA)
GO process: response to oxidative stress (IEA)
GO component: cytoplasm (IEA)
Domains: Glutathione peroxidase; Glutathione peroxidase active site; Glutathione peroxidase conserved site; Thioredoxin-like fold

The entry described above is Gpx2, glutathione peroxidase 2 (Rattus norvegicus).